A mathematical model


Species
- CP3A7: symbol species_0; initial 0; UniProt P24462 CYP3A7
- CP3A7: symbol species_1; initial 0; UniProt P24462 CYP3A7
- CP2A6: symbol species_2; initial 0; UniProt P11509 CYP2A6
- PNPL4: symbol species_3; initial 0; UniProt P41247 PNPLA4
- CP3A7: symbol species_4; initial 0; UniProt P24462 CYP3A7
- RPE65
: symbol species_5; initial 0; UniProt Q16518 RPE65
- Vitamin A and carotenoid metabolism  (Homo sapiens): symbol species_6; initial 0
- c07b9: symbol species_7; initial 0
- DHRS4
: symbol species_8; initial 0; UniProt Q9BTZ2 DHRS4
- Aldehyde oxidase: symbol species_9; initial 0; UniProt Q06278 AOX1
- 9-cis-retinoate: symbol species_10; initial 0; CHEBI:78630
- SDR16C5: symbol species_11; initial 0; UniProt Q8N3Y7 SDR16C5
- b86b7: symbol species_12; initial 0
- beta-Carotene: symbol species_13; initial 0; HMDB HMDB0000561
- Retinal dehydrogenase 1: symbol species_14; initial 0; UniProt P00352 ALDH1A1
- CP2W1: symbol species_15; initial 0; UniProt Q8TAV3 CYP2W1
- CP1A1: symbol species_16; initial 0; UniProt P04798 CYP1A1
- d45a3: symbol species_17; initial 0
- CP26A: symbol species_18; initial 0; UniProt 043174
- CP26A: symbol species_19; initial 0; UniProt 043174
- aa49d: symbol species_20; initial 0
- all-trans-retinol: symbol species_21; initial 0; CHEBI:17336
- 11-cis-retinyl-palmitate hydrolase: symbol species_22; initial 0
- CP26A: symbol species_23; initial 0; UniProt 043174
- AWAT2: symbol species_24; initial 0; UniProt Q6E213 AWAT2
- dabfd: symbol species_25; initial 0
- af630: symbol species_26; initial 0
- CP2A6: symbol species_27; initial 0; UniProt P11509 CYP2A6
- all-trans-retinal: symbol species_28; initial 0; CHEBI:17898
- 11-cis-retinyl tetradecanoate: symbol species_29; initial 0; CHEBI:138676
- 4-oxo RA: symbol species_30; initial 0; CHEBI:80656
- Vitamins A and D - action mechanisms (Homo Sapiens): symbol species_31; initial 0
- 9-cis-retinol: symbol species_32; initial 0; CHEBI:78272
- CP2A6: symbol species_33; initial 0; UniProt P11509 CYP2A6
- Iodopsin: symbol species_34; initial 0; CHEBI:5949
- RDH12: symbol species_35; initial 0; UniProt Q96NR8 RDH12
- Aldehyde oxidase: symbol species_36; initial 0; UniProt Q06278 AOX1
- RDH13: symbol species_37; initial 0; UniProt Q8NBN7 RDH13
- b666f: symbol species_38; initial 0
- Retinal dehydrogenase 1: symbol species_39; initial 0; UniProt P00352 ALDH1A1
- DHRS9: symbol species_40; initial 0; UniProt Q9BPW9 DHRS9
- CP1A1: symbol species_41; initial 0; UniProt P04798 CYP1A1
- RDH13
: symbol species_42; initial 0; UniProt Q8NBN7 RDH13
- 18-hydroxy RA: symbol species_43; initial 0; HMDB HMDB0012452
- 9-cis-retinal: symbol species_44; initial 0; CHEBI:78273
- AWAT2: symbol species_45; initial 0; UniProt Q6E213 AWAT2
- all-trans-retinyl esters: symbol species_46; initial 0; CHEBI:63410
- LRAT: symbol species_47; initial 0; UniProt O95237 LRAT
- BCDO1: symbol species_48; initial 0; UniProt Q9HAY6 BCO1
- 11-cis-retinol: symbol species_49; initial 0; CHEBI:16302
- 11-cis-retinyl palmitate: symbol species_50; initial 0; CHEBI:16254
- 4-hydroxy RA: symbol species_51; initial 0
- CP1A1: symbol species_52; initial 0; UniProt P04798 CYP1A1
- ADH1A: symbol species_53; initial 0; UniProt P07327 ADH1A
- all-trans-retinoate: symbol species_54; initial 0; CHEBI:35291
- 11-cis retinal: symbol species_55; initial 0
- a86f2: symbol species_56; initial 0

Reactions
1. id2a42e49a (biochemical reaction): all-trans-retinol => Vitamins A and D - action mechanisms (Homo Sapiens)
2. id3f8218b3 (biochemical reaction): all-trans-retinol => all-trans-retinyl esters
   catalyst: d45a3
3. idce3d647c (biochemical reaction): all-trans-retinol => all-trans-retinal
   catalyst: a86f2
4. ide915e4d6 (biochemical reaction): all-trans-retinoate => 4-hydroxy RA
   catalyst: b86b7
5. id8aa7bb1d (biochemical reaction): 11-cis-retinol => 11-cis-retinyl palmitate
   catalyst: 11-cis-retinyl-palmitate hydrolase
6. idfe544923 (biochemical reaction): all-trans-retinol => 9-cis-retinol
7. id12950036 (biochemical reaction): all-trans-retinyl esters => 11-cis-retinol
   catalyst: RPE65

8. ide084c7c (biochemical reaction): 9-cis-retinal => 9-cis-retinol
   catalyst: c07b9
9. iddb49d6dd (biochemical reaction): 11-cis retinal => Iodopsin
10. id381d2ee9 (biochemical reaction): 4-hydroxy RA => 4-oxo RA
   catalyst: aa49d
11. id619619b4 (biochemical reaction): all-trans-retinal => all-trans-retinol
12. id8d523f93 (biochemical reaction): 11-cis-retinol => 11-cis retinal
   catalyst: RDH13

13. id165d5b79 (biochemical reaction): 9-cis-retinal => 9-cis-retinoate
   catalyst: af630
14. idc56af291 (biochemical reaction): beta-Carotene => Vitamin A and carotenoid metabolism  (Homo sapiens)
15. id7ad0ec3c (biochemical reaction): 9-cis-retinol => 9-cis-retinal
16. id6f5807fa (biochemical reaction): Iodopsin => all-trans-retinal
17. id374a5fe6 (biochemical reaction): 11-cis-retinol => 11-cis-retinyl tetradecanoate
   catalyst: AWAT2 (species_24)
18. id1fcc574a (biochemical reaction): 11-cis-retinyl palmitate => 11-cis-retinol
19. id152e41a1 (biochemical reaction): all-trans-retinoate => 9-cis-retinoate
20. idc129c855 (biochemical reaction): all-trans-retinoate => 18-hydroxy RA
   catalyst: b666f
21. idb9d9011f (biochemical reaction): all-trans-retinal => all-trans-retinoate
   catalyst: dabfd
22. id865ed0e2 (biochemical reaction): beta-Carotene => all-trans-retinal
   catalyst: BCDO1
23. id161a112a (biochemical reaction): all-trans-retinyl esters => all-trans-retinol
   catalyst: PNPL4

This is WP5188 (SBML model, repository egonw/lipidmaps-wp-curation).

Publication: PMID 25019074

This pathway describes the metabolism of retinol. Retinol, more common known as vitamin A, is involved in various physiological processes in the human body.
Vitamin A must acquired from the diet. When taken up, retinol metabolism is important to create all the different retinoid forms, such as retinoic acid and retinyl esters. All these types have their own function.
There are many carries proteins and enzymes specific to retinoid metabolism involved in the processes.
[BioPax:fea] No pubmed identifier defined for publication: title: Retinol Metabolism [Complex:a88e0] Empty element is invalid [Complex:e6cd8] Empty element is invalid [Complex:ab5c0] Empty element is invalid [Complex:ab126] Empty element is invalid [BiopaxReference:fea] Publication is invalid.